zgc:123304, zgc:123304 (Danio rerio)
====================================

Lipid-related gene in the LIPID MAPS Proteome Database (LMP012019). Gene ID 556136. UniProt Q32PR0.

Synonyms: tmem55ba; wu:fe11b12
Alternate names: transmembrane protein 55B-A; fe11b12; ptdIns-4,5-P2 4-Ptase I-A; type I phosphatidylinositol 4,5-bisphosphate 4-phosphatase-A
EC Number: 3.1.3.-